Koduru2022 - Lactococcus lactis subsp. lactis IL1403 (BioModels MODEL2210190010): Fatty acid biosynthesis
Organism: Lactococcus lactis
79 reactions and 18 genes.

1. Acetyl CoA carbon dioxide ligase ADP forming, EC 6.4.1.2
   Acetyl_CoA + Carboxybiotin-carboxyl-carrier protein => Holo-carboxylase + Malonyl_CoA  (cytoplasm)
   Genes: COBRAProtein11 and COBRAProtein9 and COBRAProtein10 and COBRAProtein8 and (COBRAProtein12 or COBRAProtein13)

2. biotin carboxyl carrier protein carbon dioxide ligase ADP forming, EC 6.3.4.14
   ATP + Holo-carboxylase + Bicarbonate => ADP + Carboxybiotin-carboxyl-carrier protein + H + Phosphate  (cytoplasm)
   Genes: COBRAProtein11 and COBRAProtein9 and COBRAProtein10 and COBRAProtein8 and (COBRAProtein12 or COBRAProtein13)

3. Malonyl CoAacyl carrier protein S malonyltransferase, EC 2.3.1.39
   acyl carrier protein + Malonyl_CoA => Coenzyme_A + Malonyl acyl carrier protein  (cytoplasm)
   Genes: COBRAProtein333

4. Acetyl CoA ACP transacylase, EC 2.3.1.38
   acyl carrier protein + Acetyl_CoA <=> Acetyl_ACP + Coenzyme_A  (cytoplasm)
   Genes: COBRAProtein25 or COBRAProtein26

5. Acyl-[acyl-carrier-protein]:malonyl-[acyl-carrier-protein] C-acyltransferase (decarboxylating), EC 2.3.1.41
   Acetyl_ACP + H + Malonyl acyl carrier protein => acyl carrier protein + Acetoacetyl acyl carrier protein + CO2  (cytoplasm)
   Genes: COBRAProtein25 or COBRAProtein343 or COBRAProtein596

6. Pseudo rxn for FA acyl transfer
   acyl carrier protein + occoa => Coenzyme_A + Octanoyl acyl carrier protein  (cytoplasm)

7. fatty-acid--CoA ligase (decanoate), EC 6.2.1.3
   ATP [cytoplasm] + Coenzyme_A [cytoplasm] + Decanoate (n-C10:0) [extracellular] => AMP [cytoplasm] + dcacoa [cytoplasm] + Diphosphate [cytoplasm]
   Genes: COBRAProtein493

8. Pseudo rxn for FA acyl transfer
   acyl carrier protein + dcacoa => Coenzyme_A + Decanoyl acyl carrier protein  (cytoplasm)

9. fatty-acid--CoA ligase (dodecanoate), EC 6.2.1.3
   ATP [cytoplasm] + Coenzyme_A [cytoplasm] + Dodecanoate (n-C12:0) [extracellular] => AMP [cytoplasm] + ddcacoa [cytoplasm] + Diphosphate [cytoplasm]
   Genes: COBRAProtein493

10. Pseudo rxn for FA acyl transfer
   acyl carrier protein + ddcacoa => Coenzyme_A + Dodecanoyl acyl carrier protein  (cytoplasm)

11. fatty-acid--CoA ligase (tetradecanoate), EC 6.2.1.3
   ATP [cytoplasm] + Coenzyme_A [cytoplasm] + ttdca [extracellular] => AMP [cytoplasm] + myrscoa [cytoplasm] + Diphosphate [cytoplasm]
   Genes: COBRAProtein493

12. Pseudo rxn for FA acyl transfer
   acyl carrier protein + myrscoa => Coenzyme_A + Tetradecanoyl acyl carrier protein  (cytoplasm)

13. fatty-acid--CoA ligase (hexadecanoate), EC 6.2.1.3
   ATP [cytoplasm] + Coenzyme_A [cytoplasm] + Hexadecanoate (n-C16:0) [extracellular] => AMP [cytoplasm] + palmcoa [cytoplasm] + Diphosphate [cytoplasm]
   Genes: COBRAProtein493

14. Pseudo rxn for FA acyl transfer
   acyl carrier protein + palmcoa => Coenzyme_A + Hexadecanoyl acyl carrier protein  (cytoplasm)

15. fatty-acid--CoA ligase (hexadecenoate), EC 6.2.1.3
   ATP [cytoplasm] + Coenzyme_A [cytoplasm] + Hexadecenoate (n-C16:1) [extracellular] => AMP [cytoplasm] + hdcoa [cytoplasm] + Diphosphate [cytoplasm]
   Genes: COBRAProtein493

16. Pseudo rxn for FA acyl transfer
   acyl carrier protein + hdcoa => Coenzyme_A + Hexadecanoyl acyl carrier protein  (cytoplasm)

17. fatty-acid--CoA ligase (octadecanoate), EC 6.2.1.3
   ATP [cytoplasm] + Coenzyme_A [cytoplasm] + ocdca [extracellular] => AMP [cytoplasm] + ocdcacoa [cytoplasm] + Diphosphate [cytoplasm]
   Genes: COBRAProtein493

18. Pseudo rxn for FA acyl transfer
   acyl carrier protein + ocdcacoa => Coenzyme_A + Octadecanoyl acyl carrier protein  (cytoplasm)

19. fatty-acid--CoA ligase (octadecenoate), EC 6.2.1.3
   ATP [cytoplasm] + Coenzyme_A [cytoplasm] + ocdcea [extracellular] => AMP [cytoplasm] + octe(9)coa [cytoplasm] + Diphosphate [cytoplasm]
   Genes: COBRAProtein493

20. Pseudo rxn for FA acyl transfer
   acyl carrier protein + octe(9)coa => cis Octadec 2 enoyl acyl carrier protein + Coenzyme_A  (cytoplasm)

21. Fatty acid enoyl isomerase FabM reaction 181
   trans Octadec 2 enoyl acyl carrier protein <=> cis Octadec 2 enoyl acyl carrier protein  (cytoplasm)

22. fatty-acid-CoA ligase (octanoate transport via vectoral Co-A coupling), EC 6.2.1.3
   ATP [cytoplasm] + Coenzyme_A [cytoplasm] + octa [extracellular] => AMP [cytoplasm] + occoa [cytoplasm] + Diphosphate [cytoplasm]
   Genes: COBRAProtein493

23. 3-oxoacyl-[acyl-carrier-protein] synthase (n-C18:1), EC 2.3.1.41
   H + Hexadecanoyl acyl carrier protein + Malonyl acyl carrier protein => 3ococtd9eACP + acyl carrier protein + CO2  (cytoplasm)
   Genes: COBRAProtein25 or COBRAProtein343

24. 3-oxoacyl-[acyl-carrier-protein] reductase (n-C18:1), EC 1.1.1.100
   3ococtd9eACP + H + Nicotinamide adenine dinucleotide phosphate reduced => 3hcoctd9eACP + NADP+  (cytoplasm)
   Genes: COBRAProtein291 or COBRAProtein292

25. 3-hydroxyacyl-[acyl-carrier-protein] dehydratase (n-C18:1), EC 4.2.1.61
   3hcoctd9eACP => H2O + t3c9octdeACP  (cytoplasm)
   Genes: COBRAProtein290

26. enoyl-[acyl-carrier protein] reductase II
   H + Nicotinamide adenine dinucleotide reduced + t3c9octdeACP => NAD+ + Cis-octadec-9-enoyl-[acyl-carrier protein] (n-C18 1)  (cytoplasm)
   Genes: COBRAProtein628

27. 3-oxoacyl-[acyl-carrier-protein] synthase (n-C18:1), EC 2.3.1.41
   H + Hexadecanoyl acyl carrier protein + Malonyl acyl carrier protein => 3-oxo-cis-vacc-11-enoyl-[acyl-carrier protein] + acyl carrier protein + CO2  (cytoplasm)
   Genes: COBRAProtein25 or COBRAProtein343

28. 3-oxoacyl-[acyl-carrier-protein] reductase (n-C18:1), EC 1.1.1.100
   3-oxo-cis-vacc-11-enoyl-[acyl-carrier protein] + H + Nicotinamide adenine dinucleotide phosphate reduced => (R)-3-hydroxy-cis-vacc-11-enoyl-[acyl-carrier protein] + NADP+  (cytoplasm)
   Genes: COBRAProtein291 or COBRAProtein292

29. 3-hydroxyacyl-[acyl-carrier-protein] dehydratase (n-C18:1), EC 4.2.1.59
   (R)-3-hydroxy-cis-vacc-11-enoyl-[acyl-carrier protein] => H2O + Trans-3-cis-11-vacceoyl-[acyl-carrier protein]  (cytoplasm)
   Genes: COBRAProtein290

30. enoyl-[acyl-carrier protein] reductase II, EC 1.3.1.9
   H + Nicotinamide adenine dinucleotide reduced + Trans-3-cis-11-vacceoyl-[acyl-carrier protein] => cvaceACP + NAD+  (cytoplasm)
   Genes: COBRAProtein628

31. Hexadecanoyl acyl carrier proteinmalonyl acyl carrier protein C acyltransferase, EC 2.3.1.41
   H + Malonyl acyl carrier protein + Hexadecanoyl acyl carrier protein => 3 Oxooctadecanoyl acp + acyl carrier protein + CO2  (cytoplasm)
   Genes: COBRAProtein343

32. 3R 3 Hydroxyoctadecanoyl acyl carrier proteinNADP oxidoreductase, EC 1.1.1.100
   3 Oxooctadecanoyl acp + H + Nicotinamide adenine dinucleotide phosphate reduced => 3R 3 Hydroxyoctadecanoyl acyl carrier protein + NADP+  (cytoplasm)
   Genes: COBRAProtein292 or COBRAProtein291

33. 3R 3 Hydroxyoctadecanoyl acyl carrier protein hydro lyase, EC 4.2.1.61
   3R 3 Hydroxyoctadecanoyl acyl carrier protein => H2O + trans Octadec 2 enoyl acyl carrier protein  (cytoplasm)
   Genes: COBRAProtein289 or COBRAProtein290

34. Octadecanoyl acyl carrier proteinmalonyl CoA C acyltransferase, EC 1.3.1.9
   H + Nicotinamide adenine dinucleotide reduced + trans Octadec 2 enoyl acyl carrier protein => NAD+ + Octadecanoyl acyl carrier protein  (cytoplasm)
   Genes: COBRAProtein111

35. Tetradecanoyl acyl carrier proteinmalonyl acyl carrier protein C acyltransferase, EC 2.3.1.41
   H + Malonyl acyl carrier protein + Tetradecanoyl acyl carrier protein => 3 Oxohexadecanoyl acp + acyl carrier protein + CO2  (cytoplasm)
   Genes: COBRAProtein343

36. 3R 3 Hydroxypalmitoyl acyl carrier proteinNADP oxidoreductase, EC 1.1.1.100
   3 Oxohexadecanoyl acp + H + Nicotinamide adenine dinucleotide phosphate reduced => 3R 3 Hydroxypalmitoyl acyl carrier protein + NADP+  (cytoplasm)
   Genes: COBRAProtein292 or COBRAProtein291

37. 3R 3 Hydroxypalmitoyl acyl carrier protein hydro lyase, EC 4.2.1.61
   3R 3 Hydroxypalmitoyl acyl carrier protein => H2O + trans Hexadec 2 enoyl acyl carrier protein  (cytoplasm)
   Genes: COBRAProtein289 or COBRAProtein290

38. Fatty acid enoyl isomerase FabM reaction
   trans Hexadec 2 enoyl acyl carrier protein <=> cis Hexadec 2 enoyl acyl carrier protein  (cytoplasm)

39. Hexadecanoyl acyl carrier proteinmalonyl CoA C acyltransferase, EC 1.3.1.9
   H + Nicotinamide adenine dinucleotide reduced + trans Hexadec 2 enoyl acyl carrier protein => NAD+ + Hexadecanoyl acyl carrier protein  (cytoplasm)
   Genes: COBRAProtein111

40. Dodecanoyl acyl carrier proteinmalonyl acyl carrier protein C acyltransferase, EC 2.3.1.41
   Dodecanoyl acyl carrier protein + H + Malonyl acyl carrier protein => 3 Oxotetradecanoyl acyl carrier protein + acyl carrier protein + CO2  (cytoplasm)
   Genes: COBRAProtein343

41. 3R 3 Hydroxytetradecanoyl acyl carrier proteinNADP oxidoreductase, EC 1.1.1.100
   3 Oxotetradecanoyl acyl carrier protein + H + Nicotinamide adenine dinucleotide phosphate reduced => 3R 3 Hydroxytetradecanoyl acyl carrier protein + NADP+  (cytoplasm)
   Genes: COBRAProtein292 or COBRAProtein291

42. 3R 3 Hydroxypalmitoyl acyl carrier protein hydro lyase, EC 4.2.1.61
   3R 3 Hydroxytetradecanoyl acyl carrier protein => H2O + trans Tetradec 2 enoyl acyl carrier protein  (cytoplasm)
   Genes: COBRAProtein290 or COBRAProtein289

43. Fatty acid enoyl isomerase FabM reaction
   trans Tetradec 2 enoyl acyl carrier protein <=> cis Tetradec 2 enoyl acyl carrier protein  (cytoplasm)

44. Tetradecanoyl acyl carrier proteinmalonyl CoA C acyltransferase, EC 1.3.1.9
   H + Nicotinamide adenine dinucleotide reduced + trans Tetradec 2 enoyl acyl carrier protein => Tetradecanoyl acyl carrier protein + NAD+  (cytoplasm)
   Genes: COBRAProtein111

45. Decanoyl acyl carrier proteinmalonyl acyl carrier protein C acyltransferase, EC 2.3.1.41
   Decanoyl acyl carrier protein + H + Malonyl acyl carrier protein => 3 Oxododecanoyl acyl carrier protein + acyl carrier protein + CO2  (cytoplasm)
   Genes: COBRAProtein343

46. 3R 3 Hydroxydodecanoyl acyl carrier proteinNADP oxidoreductase, EC 1.1.1.100
   3 Oxododecanoyl acyl carrier protein + H + Nicotinamide adenine dinucleotide phosphate reduced => R 3 Hydroxydodecanoyl acyl carrier protein + NADP+  (cytoplasm)
   Genes: COBRAProtein292 or COBRAProtein291

47. 3R 3 Hydroxybutanoyl acyl carrier protein hydro lyase, EC 4.2.1.61
   R 3 Hydroxydodecanoyl acyl carrier protein => H2O + trans Dodec 2 enoyl acyl carrier protein  (cytoplasm)
   Genes: COBRAProtein290 or COBRAProtein289

48. Dodecanoyl acyl carrier protein malonyl CoA C acyltransferase, EC 1.3.1.9
   H + Nicotinamide adenine dinucleotide reduced + trans Dodec 2 enoyl acyl carrier protein => Dodecanoyl acyl carrier protein + NAD+  (cytoplasm)
   Genes: COBRAProtein111

49. Octanoyl acyl carrier proteinmalonyl acyl carrier protein C acyltransferase decarboxylating, EC 2.3.1.41
   H + Malonyl acyl carrier protein + Octanoyl acyl carrier protein => 3 Oxodecanoyl acyl carrier protein + acyl carrier protein + CO2  (cytoplasm)
   Genes: COBRAProtein343

50. 3R 3 Hydroxydecanoyl acyl carrier proteinNADP oxidoreductase, EC 1.1.1.100
   3 Oxodecanoyl acyl carrier protein + H + Nicotinamide adenine dinucleotide phosphate reduced => 3R 3 Hydroxydecanoyl acyl carrier protein + NADP+  (cytoplasm)
   Genes: COBRAProtein292 or COBRAProtein291

51. 3R 3 Hydroxybutanoyl acyl carrier protein hydro lyase, EC 4.2.1.60
   3R 3 Hydroxydecanoyl acyl carrier protein => H2O + trans Dec 2 enoyl acyl carrier protein  (cytoplasm)
   Genes: COBRAProtein290 or COBRAProtein289

52. Decanoyl acyl carrier proteinmalonyl CoA C acyltransferase, EC 1.3.1.9
   H + Nicotinamide adenine dinucleotide reduced + trans Dec 2 enoyl acyl carrier protein => Decanoyl acyl carrier protein + NAD+  (cytoplasm)
   Genes: COBRAProtein111

53. 3R 3 Hydroxybutanoyl acyl carrier proteinNADP oxidoreductase, EC 1.1.1.100
   Acetoacetyl acyl carrier protein + H + Nicotinamide adenine dinucleotide phosphate reduced => 3R 3 Hydroxybutanoyl acyl carrier protein + NADP+  (cytoplasm)
   Genes: COBRAProtein292 or COBRAProtein291

54. 3R 3 Hydroxybutanoyl acyl carrier protein hydro lyase, EC 4.2.1.58
   3R 3 Hydroxybutanoyl acyl carrier protein => But 2 enoyl acyl carrier protein + H2O  (cytoplasm)
   Genes: COBRAProtein290 or COBRAProtein289

55. Butyryl acyl carrier proteinmalonyl CoA C acyltransferase, EC 1.3.1.9
   But 2 enoyl acyl carrier protein + H + Nicotinamide adenine dinucleotide reduced => Butyryl acyl carrier protein + NAD+  (cytoplasm)
   Genes: COBRAProtein111

56. Butyryl acyl carrier proteinmalonyl acyl carrier proteinC acyltransferase decarboxylating, EC 2.3.1.41
   Butyryl acyl carrier protein + H + Malonyl acyl carrier protein => 3 Oxohexanoyl acyl carrier protein + acyl carrier protein + CO2  (cytoplasm)
   Genes: COBRAProtein343

57. 3R 3 Hydroxyhexanoyl acyl carrier proteinNADP oxidoreductase, EC 1.1.1.100
   3 Oxohexanoyl acyl carrier protein + H + Nicotinamide adenine dinucleotide phosphate reduced => R 3 Hydroxyhexanoyl acp + NADP+  (cytoplasm)
   Genes: COBRAProtein292 or COBRAProtein291

58. 3R 3 Hydroxybutanoyl acyl carrier protein hydro lyase, EC 4.2.1.58
   R 3 Hydroxyhexanoyl acp => H2O + trans Hex 2 enoyl acp  (cytoplasm)
   Genes: COBRAProtein290 or COBRAProtein289

59. Hexanoyl acyl carrier proteinmalonyl CoA C acyltransferase, EC 1.3.1.9
   H + Nicotinamide adenine dinucleotide reduced + trans Hex 2 enoyl acp => Hexanoyl acyl carrier protein + NAD+  (cytoplasm)
   Genes: COBRAProtein111

60. Hexanoyl acyl carrier proteinmalonyl acyl carrier protein C acyltransferase, EC 2.3.1.41
   H + Hexanoyl acyl carrier protein + Malonyl acyl carrier protein => 3 Oxooctanoyl acyl carrier protein + acyl carrier protein + CO2  (cytoplasm)
   Genes: COBRAProtein343

61. 3R 3 Hydroxyoctanoyl acyl carrier proteinNADP oxidoreductase, EC 1.1.1.100
   3 Oxooctanoyl acyl carrier protein + H + Nicotinamide adenine dinucleotide phosphate reduced => R 3 Hydroxyoctanoyl acyl carrier protein + NADP+  (cytoplasm)
   Genes: COBRAProtein292 or COBRAProtein291

62. 3R 3 Hydroxybutanoyl acyl carrier protein hydro lyase, EC 4.2.1.58
   R 3 Hydroxyoctanoyl acyl carrier protein => H2O + trans Oct 2 enoyl acp  (cytoplasm)
   Genes: COBRAProtein290 or COBRAProtein289

63. Octanoyl acyl carrier proteinmalonyl CoA C acyltransferase, EC 1.3.1.9
   H + Nicotinamide adenine dinucleotide reduced + trans Oct 2 enoyl acp => NAD+ + Octanoyl acyl carrier protein  (cytoplasm)
   Genes: COBRAProtein111

64. beta ketoacyl ACP synthase III, EC 2.3.1.41
   Acetyl_CoA + H + Malonyl acyl carrier protein => Acetoacetyl acyl carrier protein + CO2 + Coenzyme_A  (cytoplasm)

65. 3-oxoacyl-[acyl-carrier-protein] synthase (n-C12:1), EC 2.3.1.41
   dec3eACP + H + Malonyl acyl carrier protein => 3oddec5eACP + acyl carrier protein + CO2  (cytoplasm)
   Genes: COBRAProtein25 or COBRAProtein343

66. 3-oxoacyl-[acyl-carrier-protein] reductase (n-C12:1), EC 1.1.1.100
   3oddec5eACP + H + Nicotinamide adenine dinucleotide phosphate reduced => 3hddec5eACP + NADP+  (cytoplasm)
   Genes: COBRAProtein291 or COBRAProtein292

67. 3-hydroxyacyl-[acyl-carrier-protein] dehydratase (n-C12:1), EC 4.2.1.61
   3hddec5eACP => H2O + t3ddec5eACP  (cytoplasm)
   Genes: COBRAProtein290

68. enoyl-[acyl-carrier protein] reductase II, EC 1.3.1.9
   H + Nicotinamide adenine dinucleotide reduced + t3ddec5eACP => Cis-dodec-5-enoyl-[acyl-carrier protein] (n-C12:1) + NAD+  (cytoplasm)
   Genes: COBRAProtein628

69. 3-oxoacyl-[acyl-carrier-protein] synthase (n-C14:1), EC 2.3.1.41
   Cis-dodec-5-enoyl-[acyl-carrier protein] (n-C12:1) + H + Malonyl acyl carrier protein => 3-oxo-cis-myristol-7-eoyl-[acyl-carrier protein] + acyl carrier protein + CO2  (cytoplasm)
   Genes: COBRAProtein25 or COBRAProtein343

70. 3-oxoacyl-[acyl-carrier-protein] reductase (n-C14:1), EC 1.1.1.100
   3-oxo-cis-myristol-7-eoyl-[acyl-carrier protein] + H + Nicotinamide adenine dinucleotide phosphate reduced => (R)-3-hydroxy-cis-myristol-7-eoyl-[acyl-carrier protein] + NADP+  (cytoplasm)
   Genes: COBRAProtein291 or COBRAProtein292

71. 3-hydroxyacyl-[acyl-carrier-protein] dehydratase (n-C14:1), EC 4.2.1.61
   (R)-3-hydroxy-cis-myristol-7-eoyl-[acyl-carrier protein] => H2O + Trans-3-cis-7-myristoleoyl-[acyl-carrier protein]  (cytoplasm)
   Genes: COBRAProtein290

72. enoyl-[acyl-carrier protein] reductase II, EC 1.3.1.9
   H + Nicotinamide adenine dinucleotide reduced + Trans-3-cis-7-myristoleoyl-[acyl-carrier protein] => NAD+ + Cis-tetradec-7-enoyl-[acyl-carrier protein] (n-C14:1)  (cytoplasm)
   Genes: COBRAProtein628

73. 3-oxoacyl-[acyl-carrier-protein] synthase (n-C16:1), EC 2.3.1.41
   H + Malonyl acyl carrier protein + Cis-tetradec-7-enoyl-[acyl-carrier protein] (n-C14:1) => 3-oxo-cis-palm-9-eoyl-[acyl-carrier protein] + acyl carrier protein + CO2  (cytoplasm)
   Genes: COBRAProtein25 or COBRAProtein343

74. 3-oxoacyl-[acyl-carrier-protein] reductase (n-C16:1), EC 1.1.1.100
   3-oxo-cis-palm-9-eoyl-[acyl-carrier protein] + H + Nicotinamide adenine dinucleotide phosphate reduced => (R)-3-hydroxy-cis-palm-9-eoyl-[acyl-carrier protein] + NADP+  (cytoplasm)
   Genes: COBRAProtein291 or COBRAProtein292

75. 3-hydroxyacyl-[acyl-carrier-protein] dehydratase (n-C16:1), EC 4.2.1.61
   (R)-3-hydroxy-cis-palm-9-eoyl-[acyl-carrier protein] => H2O + Trans-3-cis-9-palmitoleoyl-[acyl-carrier protein]  (cytoplasm)
   Genes: COBRAProtein290

76. enoyl-[acyl-carrier protein] reductase II, EC 1.3.1.9
   H + Nicotinamide adenine dinucleotide reduced + Trans-3-cis-9-palmitoleoyl-[acyl-carrier protein] => Hexadecanoyl acyl carrier protein + NAD+  (cytoplasm)
   Genes: COBRAProtein628

77. b-ketoacyl synthetase (n-C14:0), EC 2.3.1.41
   Acetyl_CoA + 17 H + 6 Malonyl_CoA + 12 Nicotinamide adenine dinucleotide phosphate reduced => 6 CO2 + 7 Coenzyme_A + 5 H2O + 12 NADP+ + tetradecanoate (n-C14:0)  (cytoplasm)
   Genes: COBRAProtein25 or COBRAProtein343 or COBRAProtein596

78. b-ketoacyl synthetase (n-C16:1), EC 2.3.1.41
   Acetyl_CoA + 19 H + 7 Malonyl_CoA + 13 Nicotinamide adenine dinucleotide phosphate reduced => 7 CO2 + 8 Coenzyme_A + 6 H2O + Hexadecenoate (n-C16:1) + 13 NADP+  (cytoplasm)
   Genes: COBRAProtein25 or COBRAProtein343 or COBRAProtein596

79. b-ketoacyl synthetase (palmitate, n-C16:0), EC 2.3.1.41
   Acetyl_CoA + 20 H + 7 Malonyl_CoA + 14 Nicotinamide adenine dinucleotide phosphate reduced => 7 CO2 + 8 Coenzyme_A + 6 H2O + Hexadecanoate (n-C16:0) + 14 NADP+  (cytoplasm)
   Genes: COBRAProtein25 or COBRAProtein343 or COBRAProtein596

Genes: COBRAProtein11, COBRAProtein9, COBRAProtein10, COBRAProtein8, COBRAProtein12, COBRAProtein13, COBRAProtein25, COBRAProtein26, COBRAProtein111, COBRAProtein290, COBRAProtein289, COBRAProtein292, COBRAProtein291, COBRAProtein333, COBRAProtein343, COBRAProtein596, COBRAProtein493, COBRAProtein628